Benzoxazinoid biosynthesis in Escherichia coli
Subsystem of Kim2021 - Development of a Genome-Scale Metabolic Model and Phenome Analysis of the Probiotic Escherichia coli Strain Nissle 1917 (BioModels BIOMD0000001062), a genome-scale metabolic model of Escherichia coli. It holds 1 reaction and 2 genes.
The model assigns no subsystems; reactions are grouped by the KEGG pathway of their KEGG reaction, so a group may be only a fragment of its pathway.

1. Tryptophan synthase (indoleglycerol phosphate), EC 4.1.2.8, 4.2.1.20
   C'-(3-Indolyl)-glycerol 3-phosphate → Glyceraldehyde 3-phosphate + Indole  (cytosol)
   Genes: trpA and trpB